Compound: Convallatoxin
KEGG compound C08858
Also called: Strophanthidin 3-O-alpha-L-rhamnoside

## Properties
* Formula: C29H42O10
* Exact mass: 550.2778
* Mol weight: 550.64

## Classification
* Lipids > ST  Sterol lipids > ST01 Sterols > ST0112 Cardanolides and derivatives
* Phytochemical compounds > Terpenoids > Steroids > Cardanolide
* Natural toxins > Phytotoxins > Glycosides > Cardiac glycosides
* Glycosides > O-glycosides > Cardiac glycosides

## Cross-references
* CAS: 508-75-8
* PubChem: 11051
* ChEBI: 27663
* LIPIDMAPS: LMST01120013
* KNApSAcK: C00003612
* J-GLOBAL: J6.240E
